Reaction: Cytochromes-B + Red-Ubiquinol-8-Oxidoreductases = Ox-Ubiquinone-8-Oxidoreductases + Cytochromes-B-Reduced
Not balanced or not checked.
Compounds:
- Cytochromes-B (MNXM507437; seedM:cpd26780), C34H30FeN4O4*, charge 0, SMILES [*][Fe]123N4C5=CC6=C(C=C)C(C)=C(C=C7C(C)=C(CCC(=O)[O-])C(=[N+]71)[CH+]C1=C(CCC(=O)[O-])C(C)=C(C=C4C(C=C)=C5C)N12)N63
- Red-Ubiquinol-8-Oxidoreductases (MNXM681082; seedM:cpd28061)
- Ox-Ubiquinone-8-Oxidoreductases (MNXM588566; seedM:cpd27736)
- Cytochromes-B-Reduced (MNXM726612; seedM:cpd26781), C34H30FeN4O4*, charge -2, SMILES [*][Fe-2]123N4C5=CC6=C(C=C)C(C)=C(C=C7C(C)=C(CCC(=O)[O-])C(=[N+]71)[CH+]C1=C(CCC(=O)[O-])C(C)=C(C=C4C(C=C)=C5C)N12)N63

The same reaction in each source database:
- ModelSEED: Cytochromes-B + Red-Ubiquinol-8-Oxidoreductases = Cytochromes-B-Reduced + Ox-Ubiquinone-8-Oxidoreductases

Names: UBIQUINOL-OX-RXN.c

Source identifiers: ModelSEED rxn27402
MetaNetX MNXR178039
